Target: RPL36
Organism: Homo sapiens
Identifier: Q9Y3U8
Protein name: Large ribosomal subunit protein eL36

Regulation collected from pathway and interaction resources:
1. Signalling regulators without a cited paper, each activates RPL36: EIF5B, EIF6 [Wang]
2. HIF1A (Hypoxia-inducible factor 1-alpha) regulates transcription of RPL36 [HTRIdb; PMID 19828020]
3. Binding partners, no direction known: APP [HINT, InnateDB; PMID 21244100, 21832049]; CNBP [HINT, SPIKE; PMID 17353931, 33961781]; MAGEB2 [HINT, SPIKE; PMID 17353931, 33961781]; PRKRA [HINT, SPIKE; PMID 17353931, 33961781]; RPL11 [HINT, Wang; PMID 33961781, 35271311]; RPL18A [HINT, HPRD, SPIKE, Wang; PMID 33961781, 16169070]; RPL27A [HINT, Wang; PMID 23636399, 25901680, 25957688, 27665925, 29143818, 31080011, 31160784, 32268098, 32601485, 32669547, 32680882, 32687489, 33009412, 33479117, 33961781, 35674491, 36259929, 36302773, 36909531, 37020024, 37410842, 37491604, 37992713, 38227611, 38383785, 38383789]; RPL4 [HINT, Wang; PMID 33961781, 35271311]; RPL7A [HINT, Wang; PMID 23636399, 25901680, 25957688, 27665925, 29143818, 31080011, 31160784, 32268098, 32601485, 32669547, 32680882, 32687489, 33009412, 33479117, 33961781, 35674491, 36259929, 36302773, 36909531, 37020024, 37410842, 37491604, 37992713, 38227611, 38383785, 38383789]

Intercellular roles and location: intracellular